MNXR121045: reaction in the MetaNetX namespace

Reaction: 1,1-dihydroxypropan-2-one (MNXM164014) = methylglyoxal (MNXM310) + H2O (WATER)
Mass and charge balanced.
Compounds:
- 1,1-dihydroxypropan-2-one (MNXM164014; metacycM:CPD-19065), C3H6O3, charge 0, SMILES CC(=O)C(O)O
- methylglyoxal (MNXM310; chebi:17158), C3H4O2, charge 0, SMILES CC(=O)C=O
- H2O (WATER; mnx:WATER), H2O, charge 0, SMILES [H]O[H]

The same reaction in each source database:
- MetaCyc RXN-17626: 1,1-dihydroxypropan-2-one => methylglyoxal + H2O
- ModelSEED rxn47452: 1,1-dihydroxypropan-2-one = H2O + 2-Oxopropanal
